RAF1-PPP2-PIN1 complex

Organism: Homo sapiens

Subunits:
Peptidyl-prolyl cis-trans isomerase NIMA-interacting 1 (PIN1, UniProt Q13526), EC 5.2.1.8. Peptidyl-prolyl cis/trans isomerase (PPIase) that binds to and isomerizes specific phosphorylated Ser/Thr-Pro (pSer/Thr-Pro) motifs in a subset of proteins, resulting in conformational changes in the proteins (PubMed:21497122, PubMed:22033920). Displays a preference for an acidic residue N-terminal to the isomerized proline bond. Regulates mitosis presumably by interacting with NIMA and attenuating its mitosis-promoting activity. Down-regulates kinase activity of BTK (PubMed:16644721). Can transactivate multiple oncogenes and induce centrosome amplification, chromosome instability and cell transformation. Required for the efficient dephosphorylation and recycling of RAF1 after mitogen activation (PubMed:15664191). Binds and targets PML and BCL6 for degradation in a phosphorylation-dependent manner (PubMed:17828269). Acts as a regulator of JNK cascade by binding to phosphorylated FBXW7, disrupting FBXW7 dimerization and promoting FBXW7 autoubiquitination and degradation: degradation of FBXW7 leads to subsequent stabilization of JUN (PubMed:22608923).
Serine/threonine-protein phosphatase 2A catalytic subunit beta isoform (PPP2CB, UniProt P62714), EC 3.1.3.16. PP2A can modulate the activity of phosphorylase B kinase casein kinase 2, mitogen-stimulated S6 kinase, and MAP-2 kinase.
Serine/threonine-protein phosphatase 2A 65 kDa regulatory subunit A alpha isoform (PPP2R1A, UniProt P30153). The PR65 subunit of protein phosphatase 2A serves as a scaffolding molecule to coordinate the assembly of the catalytic subunit and a variable regulatory B subunit. Required for proper chromosome segregation and for centromeric localization of SGOL1 in mitosis.
Serine/threonine-protein phosphatase 2A 55 kDa regulatory subunit B alpha isoform (PPP2R2A, UniProt P63151). The B regulatory subunit might modulate substrate selectivity and catalytic activity, and also might direct the localization of the catalytic enzyme to a particular subcellular compartment.
RAF proto-oncogene serine/threonine-protein kinase (RAF1, UniProt P04049), EC 2.7.11.1. Involved in the transduction of mitogenic signals from the cell membrane to the nucleus. Part of the Ras-dependent signaling pathway from receptors to the nucleus. Protects cells from apoptosis mediated by STK3